Organism: Bartonella henselae (strain ATCC 49882 / DSM 28221 / CCUG 30454 / Houston 1) (Rochalimaea henselae)

Sub-pathway: D-glyceraldehyde 3-phosphate and glycerone phosphate from D-glucose
Step 2 of 4: Glucose-6-phosphate isomerase, gene pgi (BH01370), UniProt Q8L1Z9, EC 5.3.1.9
  alpha-D-glucose 6-phosphate = beta-D-fructose 6-phosphate [RHEA:11816]
  Location: Cytoplasm
  Function: Catalyzes the reversible isomerization of glucose-6-phosphate to fructose-6-phosphate.
  Evidence for the pathway: by sequence model

Sub-pathway: D-glyceraldehyde 3-phosphate from glycerone phosphate
Step 1 of 1: Triosephosphate isomerase, gene tpiA (BH05680), UniProt Q8L1Z5, EC 5.3.1.1
  D-glyceraldehyde 3-phosphate = dihydroxyacetone phosphate [RHEA:18585]
  Location: Cytoplasm
  Function: Involved in the gluconeogenesis. Catalyzes stereospecifically the conversion of dihydroxyacetone phosphate (DHAP) to D-glyceraldehyde-3-phosphate (G3P).
  Evidence for the pathway: by sequence model

Sub-pathway: pyruvate from D-glyceraldehyde 3-phosphate
Step 2 of 5: Phosphoglycerate kinase, gene pgk (BH15070), UniProt Q8L1Z8, EC 2.7.2.3
  (2R)-3-phosphoglycerate + ATP = (2R)-3-phospho-glyceroyl phosphate + ADP [RHEA:14801]
  Location: Cytoplasm
  Evidence for the pathway: by sequence model
Step 3 of 5: 2,3-bisphosphoglycerate-dependent phosphoglycerate mutase, gene gpmA (BH12450), UniProt Q8L1Z7, EC 5.4.2.11
  (2R)-2-phosphoglycerate = (2R)-3-phosphoglycerate [RHEA:15901]
  Function: Catalyzes the interconversion of 2-phosphoglycerate and 3-phosphoglycerate.
  Evidence for the pathway: by sequence model
Step 4 of 5: Enolase, gene eno (BH05720), UniProt Q8L202, EC 4.2.1.11
  (2R)-2-phosphoglycerate = phosphoenolpyruvate + H2O [RHEA:10164]
  Cofactors: Mg(2+)
  Location: Cytoplasm. Secreted. Cell surface
  Evidence for the pathway: by sequence model

Pathway: glycolysis (carbohydrate degradation) in Bartonella henselae (strain ATCC 49882 / DSM 28221 / CCUG 30454 / Houston 1) (Rochalimaea henselae).
